Reaction: TcrX (MNXM1137315) + TcrY (MNXM1137316) = Enzyme-ligand complex (MNXM162296)
Not balanced or not checked.

The same reaction in each source database:
- SABIO-RK: TcrX + TcrY = Enzyme-ligand complex

Names: histidine kinase
EC numbers: 2.7.13.3 (histidine kinase)
Source identifiers: SABIO-RK 15533
MetaNetX MNXR194965
